Arachidonic Acid
Bos taurus, Comparative Toxicogenomics Database, MeSH D016718

Interactions in context:
- [Arachidonic Acid co-treated with ferrous sulfate co-treated with Ascorbic Acid] affects the metabolism of ALB protein (PMID 16582421)
- ALOX12 protein affects the metabolism of Arachidonic Acid (PMID 8305483)
- Arachidonic Acid promotes the reaction [EDN1 protein inhibits the reaction [LHB protein results in increased chemical synthesis of Progesterone]] (PMID 18809207)
- [EDN1 protein co-treated with Arachidonic Acid] results in decreased abundance of 6-Ketoprostaglandin F1 alpha (PMID 18809207)
- [EDN1 protein co-treated with Arachidonic Acid] results in increased abundance of Dinoprost (PMID 18809207)

Effects on cell and tissue processes:
- Arachidonic Acid results in increased negative regulation of prostaglandin secretion, in Endometrium, Cells, Cultured (PMID 29705296)
- [Arachidonic Acid results in increased negative regulation of prostaglandin secretion] which results in increased secretion of 13,14-dihydroxy-15-ketoprostaglandin F2alpha, in Endometrium, Cells, Cultured (PMID 29705296)
- [Arachidonic Acid results in increased negative regulation of prostaglandin secretion] which results in increased secretion of Dinoprostone, in Endometrium, Cells, Cultured (PMID 29705296)
